Oligoglycosylglucose (cpd12234) in ModelSEED biochemistry

formula C6H11O6R, charge 0, mass 180.0; SMILES *O[C@H]1[C@H](O)[C@@H](O)C(O)O[C@@H]1CO

Synonyms: CPD-8556; an oligoglycosyl-(1->4)-D-glucose; an oligoglycosylglucose

KEGG C03018; MetaCyc CPD-8556; ChEBI 156536

Formed in:
- H2O + Oligoglycosylglucosylceramide <=> Ceramide + Oligoglycosylglucose (rxn06594, EC 3.2.1.123)
- H2O + Oligoglycosylglucosylceramide <=> Oligoglycosylglucose + Ceramides (rxn19649, EC 3.2.1.123)
- H2O + an oligoglycosyl-(1->4)-beta-D-glucosyl-(1<->1)-ceramide <=> Oligoglycosylglucose + an N-acyl-sphingoid base (rxn49471)